MNXR196172: ditrans,tricis-hexaprenyl-diphosphate:isopentenyl-diphosphate hexaprenylcistransferase

Reaction: diphosphate (MNXM11) + ditrans,polycis-heptaprenyl diphosphate (MNXM1371140) = ditrans,polycis-hexaprenyl diphosphate (MNXM1371146) + isopentenyl diphosphate (MNXM83)
Mass and charge balanced.
Compounds:
- diphosphate (MNXM11; chebi:33019), HO7P2, charge -3, SMILES [H]OP(=O)([O-])OP(=O)([O-])[O-]
- ditrans,polycis-heptaprenyl diphosphate (MNXM1371140; chebi:81087), C35H60O7P2, charge 0, SMILES CC(C)=CCC/C(C)=C/CC/C(C)=C/CC/C(C)=C\CC/C(C)=C\CC/C(C)=C\CC/C(C)=C\COP(=O)(O)OP(=O)(O)O
- ditrans,polycis-hexaprenyl diphosphate (MNXM1371146; chebi:81085), C30H52O7P2, charge 0, SMILES CC(C)=CCC/C(C)=C/CC/C(C)=C/CC/C(C)=C\CC/C(C)=C\CC/C(C)=C\COP(=O)(O)OP(=O)(O)O
- isopentenyl diphosphate (MNXM83; chebi:128769), C5H9O7P2, charge -3, SMILES C=C(C)CCOP(=O)([O-])OP(=O)([O-])[O-]
EC numbers: 2.5.1.-

The same reaction in each source database:
- KEGG R08750 (ditrans,tricis-hexaprenyl-diphosphate:isopentenyl-diphosphate hexaprenylcistransferase): di-trans,poly-cis-Hexaprenyl diphosphate + Isopentenyl diphosphate <=> di-trans,poly-cis-Heptaprenyl diphosphate + Diphosphate
